Generalized overview of the potential molecular mechanisms of non-host resistance to viruses
A spotlight on non-host resistance to plant viruses. Avanish Rai, et al. PeerJ. 2022;10:e12996. PMC8977066, F1

(A) The incompatible interaction between viral factors and host proteins or the members of non-functional viral susceptibility proteins, such as eIF, translation initiation factor; NLR, nucleotide-binding domain leucine-rich repeat; and RDR, RNA-dependent RNA polymerase, can provide resistance to viruses by inhibiting viral multiplication. (B) A simplified mechanism showing antiviral silencing in which RDR creates an amplification loop in the process of RNA degradation, mediated by the dsRNA-specific endo-ribonuclease Dicer-like (DCL) family of proteins. DCLs detect and process dsRNA into small interfering RNAs (siRNAs). Argonaute (AGO) proteins play a major role in RNA silencing which further functions distinctively in transcriptional and post-transcriptional gene silencing. Viral suppressors for RNA silencing (VSR) repress RNA silencing, having evolved to be encoded by plant viruses to neutralize resistance mechanisms by antiviral silencing in plants. (C) Salicylic acid (SA) significantly induces the expression of RDR in the presence of TMV infections, which shows a critical link between RNA silencing and the nonexpressor of PR-1 (NPR1)-dependent SA signaling pathway. Abbreviations: COI, CORONATINE INSENSITIVE-1; JAZ, jasmonate ZIM domain; NSP, non-structural proteins.
